MNXR184034: reaction in the MetaNetX namespace

Reaction: a 14alpha-methyl steroid + Reduced flavin + O2 = Flavin + a 14alpha-hydroxymethylsteroid + H2O
Not balanced or not checked.
Compounds:
- a 14alpha-methyl steroid (MNXM114609; chebi:138029), C20H33*, charge 0, SMILES [*]C1CC[C@@]2(C)C3CCC4CCCCC4(C)C3CCC12C
- Reduced flavin (MNXM728242; seedM:cpd21035), C12H11N4O2*, charge 0, SMILES [*]N1C2=CC(C)=C(C)C=C2NC2C(=O)NC(=O)N=C21
- O2 (MNXM735438; chebi:15379), O2, charge 0, SMILES O=O
- Flavin (MNXM729101; seedM:cpd11630), C12H9N4O2*, charge 0, SMILES [*]N1C2=CC(C)=C(C)C=C2N=C2C(=O)NC(=O)N=C21
- a 14alpha-hydroxymethylsteroid (MNXM743732; metacycM:14a-Hydroxymethylsteroids), C20H33O*, charge 0, SMILES [*]C1CC[C@@]2(CO)C3CCC4CCCCC4(C)C3CCC12C
- H2O (WATER; mnx:WATER), H2O, charge 0, SMILES [H]O[H]

The same reaction in each source database:
- ModelSEED rxn41406: O2 + Reduced flavin + 14-alpha-methylsteroids = H2O + H+ + Flavin + 14a-Hydroxymethylsteroids
